# Putative uncharacterized protein DKFZp686O088 (gene DKFZp686O088, UniProt Q68DM8, HMDBP10817)

Organism: Homo sapiens
General function: Involved in G-protein coupled receptor protein signaling pathway
Domains: 7tm_1 (PF00001)

## Associated metabolites
Bradykinin

## Gene Ontology
Component: cell part; membrane part; intrinsic to membrane; integral to membrane
Function: molecular transducer activity; signal transducer activity; receptor activity; peptide receptor activity; peptide receptor activity, g-protein coupled; bradykinin receptor activity
Process: signaling; signaling pathway; cell surface receptor linked signaling pathway; g-protein coupled receptor protein signaling pathway